Organism: Yersinia pseudotuberculosis serotype O:3 (strain YPIII)

Sub-pathway: D-glycero-alpha-D-manno-heptose 7-phosphate and D-glycero-beta-D-manno-heptose 7-phosphate from sedoheptulose 7-phosphate
Step 1 of 1: Phosphoheptose isomerase, gene gmhA (YPK_3308), UniProt B1JIJ3, EC 5.3.1.28
  2 D-sedoheptulose 7-phosphate = D-glycero-alpha-D-manno-heptose 7-phosphate + D-glycero-beta-D-manno-heptose 7-phosphate [RHEA:27489]
  Cofactors: Zn(2+)
  Location: Cytoplasm
  Function: Catalyzes the isomerization of sedoheptulose 7-phosphate in D-glycero-D-manno-heptose 7-phosphate.
  Evidence for the pathway: by sequence model

Pathway: D-glycero-D-manno-heptose 7-phosphate biosynthesis (carbohydrate biosynthesis) in Yersinia pseudotuberculosis serotype O:3 (strain YPIII).
